Fanconi renotubular syndrome
KEGG disease H01198
Category: Inherited metabolic disorder

Fanconi renotubular syndrome (FRTS) is a disease resulting from a generalized dysfunction of the proximal kidney tubule leading to decreased solute and water reabsorption. Patients had a generalized proximal tubulopathy, renal phosphate wasting, bone mineral deficiency, and decreased glomerular filtration rates. It is reported that mutations in SLC34A1, which encodes the renal sodium-inorganic phosphate cotransporter NaPi-IIa, may cause this disease.

## Genes
(FRTS1) GATM (glycine amidinotransferase)
(FRTS2) SLC34A1 (solute carrier family 34 member 1)
(FRTS3) EHHADH (enoyl-CoA hydratase and 3-hydroxyacyl CoA dehydrogenase)
(FRTS4) HNF4A (hepatocyte nuclear factor 4 alpha)
(FRTS5) NDUFAF6 (NADH:ubiquinone oxidoreductase complex assembly factor 6)

## Pathways
Parathyroid hormone synthesis, secretion and action (hsa04928)

## Networks
Hormone/cytokine signaling (nt06325)

## Classification
Human diseases in ICD-11 classification > 16 Diseases of the genitourinary system > Diseases of the urinary system > GB90  Certain specified disorders of kidney or ureter
Pathway-based classification of diseases > Endocrine system > nt06325  Hormone/cytokine signaling

## Cross-references
ICD-11: GB90.42
MeSH: D005198
OMIM: 134600 613388 615605 616026 618913

## References
Reichold M et al. Glycine Amidinotransferase (GATM), Renal Fanconi Syndrome, and Kidney Failure. J Am Soc Nephrol 29:1849-1858 (2018) PMID:29654216 [FRTS1]
Magen D et al. A loss-of-function mutation in NaPi-IIa and renal Fanconi's syndrome. N Engl J Med 362:1102-9 (2010) PMID:20335586 [FRTS2]
Klootwijk ED et al. Mistargeting of peroxisomal EHHADH and inherited renal Fanconi's syndrome. N Engl J Med 370:129-38 (2014) PMID:24401050 [FRTS3]
Hamilton AJ et al. The HNF4A R76W mutation causes atypical dominant Fanconi syndrome in addition to a beta cell phenotype. J Med Genet 51:165-9 (2014) PMID:24285859 [FRTS4]
Hartmannova H et al. Acadian variant of Fanconi syndrome is caused by mitochondrial respiratory chain complex I deficiency due to a non-coding mutation in complex I assembly factor NDUFAF6. Hum Mol Genet 25:4062-4079 (2016) PMID:27466185 [FRTS5]
